Pathway figure: Effect of Expression of Nuclear-Encoded Cytochrome C Oxidase Subunit 4 Isoforms on Metabolic Profiles of Glioma Cells
Paper: Effect of Expression of Nuclear-Encoded Cytochrome C Oxidase Subunit 4 Isoforms on Metabolic Profiles of Glioma Cells. Claudia R. Oliva, et al. Metabolites. 2022 Aug;12(8):748. PMC9415780, F5

Caption: Effects of COX4 isoform expression on glutathione pathway metabolites in glioma cells. Boxplots depict the levels of key metabolites involved in the glutathione pathway analyzed in COX4-1- and COX4-2-overexpressing cells. The horizontal line inside the box indicates the median value. Results of five independent measurements. **, p < 0.01; ***, p < 0.001; ****, p < 0.0001; a.u., arbitrary units; ns, not significant.
